MNXR155549: Diacylglycerol acylhydrolase (16:0/18:2(9Z,12Z))

Reaction: 1,2-Diacyl-sn-glycerol(16:0/18:2(9Z,12Z)) + H2O = (9Z,12Z)-octadecadienoate + 1-monoacylglycerol (16:0)
Not balanced or not checked.

The same reaction in each source database:
- BiGG DAGAH_PALM_LNA_c (Diacylglycerol acylhydrolase (16:0/18:2(9Z,12Z))): H+ + Linoleic acid (all cis C18:2) n-6 + 1-monoacylglycerol (16:0) = H2O H2O + 1,2-Diacyl-sn-glycerol(16:0/18:2(9Z,12Z))
